MSPDBL and MSP1 mediate merozoite invasion

Organism: Plasmodium falciparum 3D7
Source: Malaria Parasite Metabolic Pathways (MPMP)

Category: Cell-Cell Interactions > Invasion

Roles in the map and the genes that fill them:
- AMA-1: PF3D7_1133400 (apical membrane antigen 1)
- IF1: PF3D7_1469000 (translation initiation factor IF-1)
- MSP1 (30): PF3D7_0930300 (merozoite surface protein 1)
- MSP1 (33) 19: PF3D7_0930300 (merozoite surface protein 1)
- MSP1 (38): PF3D7_0930300 (merozoite surface protein 1)
- MSP1 (83): PF3D7_0930300 (merozoite surface protein 1)
- MSP6: PF3D7_1035500 (merozoite surface protein 6)
- MSP7: PF3D7_1335100 (merozoite surface protein 7)
- MSP9: PF3D7_1228600 (merozoite surface protein 9)
- MSPDBL1: PF3D7_1035700 (duffy binding-like merozoite surface protein)
- MSPDBL2: PF3D7_1036300 (merozoite surface protein)
- P30: PF3D7_0930300 (merozoite surface protein 1)
- P38: PF3D7_0930300 (merozoite surface protein 1)
- p42: PF3D7_0930300 (merozoite surface protein 1)
- PBLP: PF3D7_0818600 (BEM46-like protein, putative)
- RhopH3: PF3D7_0905400 (high molecular weight rhoptry protein 3)
